Organism: Bos taurus (Bovine)

Sub-pathway: spermine from spermidine
Step 1 of 1: Spermine synthase, gene SMS, UniProt Q3SZA5, EC 2.5.1.22
  S-adenosyl 3-(methylsulfanyl)propylamine + spermidine => spermine + S-methyl-5'-thioadenosine + H(+) [RHEA:19973]
  Function: Catalyzes the production of spermine from spermidine and decarboxylated S-adenosylmethionine (dcSAM).
  Evidence for the pathway: by similarity

Pathway: spermine biosynthesis (amine and polyamine biosynthesis) in Bos taurus (Bovine).
